SBML model, repository wikipathways/sr24-curation: Glycosaminoglycan degradation
Converted automatically from a diagram. The converter did not recognize some arrows, so a reaction below may stand for an inhibition or another kind of link.

Taken from KEGG: Glycosaminoglycan degradation - Homo sapiens (human) [https://www.genome.jp/kegg-bin/show_pathway?hsa00531].
Some genes such as NAGZ could not be found, these have been left on the diagram as unannotated GeneProducts.
Linked with a dotted arrow to the GeneProduct nodes are diseases caused by mutation in the respective gene.
[-:-] Unknown node in line: Anchor [-:-] Unknown node in line: Anchor [-:-] Unknown node in line: Anchor [LINE:idef813c68] Invalid interaction type. [LINE:id9c92d9c] Invalid interaction type. [LINE:idd0980eda] Invalid interaction type. [LINE:id16988fa7] Invalid interaction type. [LINE:idb007170] Invalid interaction type. [LINE:idbb44a8c] Invalid interaction type. [LINE:ide18b0753] Invalid interaction type. [LINE:d64d3] Invalid interaction type. [LINE:idb574f8fe] Invalid interaction type. [LINE:idea1a6e21] Invalid interaction type. [LINE:idd1ecf1c7] Invalid interaction type. [LINE:id1b2f7122] Invalid interaction type. [LINE:id17af408d] Invalid interaction type. [LINE:id76db6a84] Invalid interaction type. [LINE:idd965a229] Invalid interaction type. [LINE:id2a6f471f] Invalid interaction type. [LINE:id22424eca] Invalid interaction type. [LINE:id599e87c2] Invalid interaction type. [LINE:id217a55aa] Invalid interaction type. [LINE:idc00af1d1] Invalid interaction type. [LINE:ide97d7ccf] Invalid interaction type. [LINE:idb9b57e34] Invalid interaction type. [LINE:idaf57f8e] Invalid interaction type. [LINE:idc6b74a14] Invalid interaction type. [LINE:id20c8db1d] Invalid interaction type. [LINE:idd559940d] Invalid interaction type. [LINE:id227c03b] Invalid interaction type. [CLEAVAGE:id41e5df5b] Invalid interaction type as an input to reaction. [CLEAVAGE:id3877da9d] Invalid interaction type as an input to reaction. [TBAR:id41d2df86] Interaction edge is invalid (one end is not connected). [CLEAVAGE:id94fbe496] Invalid interaction type as an input to reaction. [CLEAVAGE:id1012ead6] Invalid interaction type as an input to reaction. [CLEAVAGE:idd54a3450] Invalid interaction type as an input to reaction. [CLEAVAGE:ida8f0adf] Invalid interaction type as an input to reaction. [CLEAVAGE:id339267ce] Invalid interaction type as an input to reaction. [CLEAVAGE:id4f7861e] Invalid interaction type as an input to reaction. [CLEAVAGE:ida9876c39] Invalid interaction type as an input to reaction. [CLEAVAGE:idd4958a78] Invalid interaction type as an input to reaction. [CLEAVAGE:idd3931859] Invalid interaction type as an input to reaction. [CLEAVAGE:id6c3d6888] Invalid interaction type as an input to reaction. [CLEAVAGE:idf90f2b67] Invalid interaction type as an input to reaction. [CLEAVAGE:id9b95a913] Invalid interaction type as an input to reaction. [CLEAVAGE:idc12715b9] Interaction edge is invalid (one end is not connected). [CLEAVAGE:id72b436c8] Invalid interaction type as an input to reaction. [CLEAVAGE:id5d4c63ad] Invalid interaction type as an input to reaction. [CLEAVAGE:id2a45656] Invalid interaction type as an input to reaction. [CLEAVAGE:id4ebaed92] Invalid interaction type as an input to reaction. [CLEAVAGE:id93c75f54] Invalid interaction type as an input to reaction. [Label:a3dfb] Label cannot be part of reaction. Tranforming to Unknown [Label:b3120] Label cannot be part of reaction. Tranforming to Unknown [Label:be249] Label cannot be part of reaction. Tranforming to Unknown [Label:f7d7a] Label cannot be part of reaction. Tranforming to Unknown [Label:f16e8] Label cannot be part of reaction. Tranforming to Unknown [Label:a3754] Label cannot be part of reaction. Tranforming to Unknown [Label:b6c38] Label cannot be part of reaction. Tranforming to Unknown [Label:fef83] Label cannot be part of reaction. Tranforming to Unknown [Label:a99db] Label cannot be part of reaction. Tranforming to Unknown [Label:f31e0] Label cannot be part of reaction. Tranforming to Unknown [Label:e4cca] Label cannot be part of reaction. Tranforming to Unknown [Label:fdcc4] Label cannot be part of reaction. Tranforming to Unknown [Label:a0a58] Label cannot be part of reaction. Tranforming to Unknown [Label:c5917] Label cannot be part of reaction. Tranforming to Unknown [Label:a54f2] Label cannot be part of reaction. Tranforming to Unknown [Label:dae82] Label cannot be part of reaction. Tranforming to Unknown [Label:fa677] Label cannot be part of reaction. Tranforming to Unknown [Label:c142d] Label cannot be part of reaction. Tranforming to Unknown [Label:cf378] Label cannot be part of reaction. Tranforming to Unknown [Label:d1ca8] Label cannot be part of reaction. Tranforming to Unknown [Label:b1eb5] Label cannot be part of reaction. Tranforming to Unknown [Label:cc424] Label cannot be part of reaction. Tranforming to Unknown [Label:dd6cf] Label cannot be part of reaction. Tranforming to Unknown [Label:da886] Label cannot be part of reaction. Tranforming to Unknown [Label:c62ea] Label cannot be part of reaction. Tranforming to Unknown [Label:abff9] Label cannot be part of reaction. Tranforming to Unknown [Label:bc394] Label cannot be part of reaction. Tranforming to Unknown [Label:c740c] Label cannot be part of reaction. Tranforming to Unknown [Label:c3229] Label cannot be part of reaction. Tranforming to Unknown [Label:ae56f] Label cannot be part of reaction. Tranforming to Unknown [Label:b340a] Label cannot be part of reaction. Tranforming to Unknown [Label:d535f] Label cannot be part of reaction. Tranforming to Unknown [Label:e1811] Label cannot be part of reaction. Tranforming to Unknown [Label:b251c] Label cannot be part of reaction. Tranforming to Unknown [Label:fa0e6] Label cannot be part of reaction. Tranforming to Unknown [Label:b89b1] Label cannot be part of reaction. Tranforming to Unknown [Label:d96f0] Label cannot be part of reaction. Tranforming to Unknown [Label:f2222] Label cannot be part of reaction. Tranforming to Unknown [Label:ad499] Label cannot be part of reaction. Tranforming to Unknown [Label:f3110] Label cannot be part of reaction. Tranforming to Unknown [Label:b3336] Label cannot be part of reaction. Tranforming to Unknown [Label:ded18] Label cannot be part of reaction. Tranforming to Unknown [Label:f3ea6] Label cannot be part of reaction. Tranforming to Unknown [Label:ca3a0] Label cannot be part of reaction. Tranforming to Unknown [Label:c644c] Label cannot be part of reaction. Tranforming to Unknown [Label:d4158] Label cannot be part of reaction. Tranforming to Unknown [Label:f1136] Label cannot be part of reaction. Tranforming to Unknown [Label:cab41] Label cannot be part of reaction. Tranforming to Unknown [Label:bd1de] Label cannot be part of reaction. Tranforming to Unknown [Label:b9da7] Label cannot be part of reaction. Tranforming to Unknown [Label:aeacf] Label cannot be part of reaction. Tranforming to Unknown [Label:b40fb] Label cannot be part of reaction. Tranforming to Unknown [Label:b8df0] Label cannot be part of reaction. Tranforming to Unknown [Label:d322a] Label cannot be part of reaction. Tranforming to Unknown [Label:c0686] Label cannot be part of reaction. Tranforming to Unknown [Label:a7fd5] Label cannot be part of reaction. Tranforming to Unknown [Label:d58ef] Label cannot be part of reaction. Tranforming to Unknown [Label:c051f] Label cannot be part of reaction. Tranforming to Unknown [Label:db559] Label cannot be part of reaction. Tranforming to Unknown [Label:a9fea] Label cannot be part of reaction. Tranforming to Unknown [Label:dbdc3] Label cannot be part of reaction. Tranforming to Unknown [Label:e1091] Label cannot be part of reaction. Tranforming to Unknown [Label:c6fad] Label cannot be part of reaction. Tranforming to Unknown [Label:de785] Label cannot be part of reaction. Tranforming to Unknown [Label:f0ca2] Label cannot be part of reaction. Tranforming to Unknown [Label:cbbfa] Label cannot be part of reaction. Tranforming to Unknown [Complex:cf069] Empty element is invalid [Complex:f6373] Empty element is invalid


Species
- OMIM:252940
Mucopolysaccharidosis, Type IIID: symbol species_0; initial 0; OMIM:252940. DISEASE
- GUSB: symbol species_1; initial 0; Ensembl ENSG00000169919
- (Gal)1 (GlcNAc)2 (S)2: symbol species_2; initial 0; KEGG G13073
- HEXB: symbol species_3; initial 0; Ensembl ENSG00000049860
- S: symbol species_4; initial 0
- IDUA: symbol species_5; initial 0; Ensembl ENSG00000127415
- HPSE2: symbol species_6; initial 0; Ensembl ENSG00000172987
- OMIM:607014
Hurler Syndrome: symbol species_7; initial 0; OMIM:607014. DISEASE
- OMIM:253000
Mucopolysaccharidosis, Type IVA: symbol species_8; initial 0; OMIM:253000. DISEASE
- Galbeta: symbol species_9; initial 0
- GNS: symbol species_10; initial 0; Ensembl ENSG00000135677
- OMIM:230500
Gm1-Gangliosidosis, Type I
OMIM:253010
Mucopolysaccharidosis, Type IVB: symbol species_11; initial 0
- SGSH: symbol species_12; initial 0; Ensembl ENSG00000181523
- GlcNAcalpha: symbol species_13; initial 0
- GlcNAcbeta: symbol species_14; initial 0
- (Gal)1 (GlcNAc)2 (S)1: symbol species_15; initial 0; KEGG G13074
- GlcAbeta: symbol species_16; initial 0
- HYAL1: symbol species_17; initial 0; Ensembl ENSG00000114378
- cf3b7: symbol species_18; initial 0
- GeneProduct: symbol species_19; initial 0
- OMIM:253220
Mucopolysaccharidosis, Type VII: symbol species_20; initial 0; OMIM:253220. DISEASE
- HYAL4: symbol species_21; initial 0; Ensembl ENSG00000106302
- Heparan sulfate biosynthesis: symbol species_22; initial 0
- (GlcA)1 (GlcNAc)1: symbol species_23; initial 0; KEGG G02632
- GlcNalpha: symbol species_24; initial 0
- (GlcA)2 (GlcN)1 (GlcNAc)1 (S)2: symbol species_25; initial 0; KEGG G13037
- cda58: symbol species_26; initial 0
- (GlcA)1 (GlcNAc)2: symbol species_27; initial 0; KEGG G00711
- IDS: symbol species_28; initial 0; Ensembl ENSG00000010404
- OMIM:252920
Mucopolysaccharidosis, Type IIIB: symbol species_29; initial 0; OMIM:252920. DISEASE
- Heparan sulfate: symbol species_30; initial 0; CHEBI:28815
- (Gal)2 (GlcNAc)2 (S)2: symbol species_31; initial 0; KEGG G01977
- IdoAbeta: symbol species_32; initial 0
- GALNS: symbol species_33; initial 0; Ensembl ENSG00000141012
- (GlcA)2 (GlcN)1 (GlcNAc)1 (S)3: symbol species_34; initial 0; KEGG G13036
- OMIM:253200
Mucopolysaccharidosis, Type VI: symbol species_35; initial 0; OMIM:253200. DISEASE
- (GalNAc)2 (GlcA)1 (S)2: symbol species_36; initial 0; KEGG G12336
- GLB1: symbol species_37; initial 0; Ensembl ENSG00000170266
- Dermatan sulfate: symbol species_38; initial 0; CHEBI:18376
- ARSB: symbol species_39; initial 0; Ensembl ENSG00000113273
- b1913: symbol species_40; initial 0
- HEXA: symbol species_41; initial 0; Ensembl ENSG00000213614
- (GlcA)2 (GlcNAc)1 (S)1: symbol species_42; initial 0; KEGG G13040
- OMIM:253010
Mucopolysaccharidosis, Type IVB
OMIM:230500
Gm1-Gangliosidosis, Type I: symbol species_43; initial 0
- NAGLU: symbol species_44; initial 0; Ensembl ENSG00000108784
- OMIM:252900
Mucopolysaccharidosis, Type IIIA: symbol species_45; initial 0; OMIM:252900. DISEASE
- hyaluronan: symbol species_46; initial 0; CHEBI:132153
- Keratan sulfate biosynthesis: symbol species_47; initial 0
- (GalNAc)2 (GlcA)1 (LIdoA)1 (S)2: symbol species_48; initial 0; KEGG G13042
- OMIM:309900
Mucopolysaccharidosis, Type II: symbol species_49; initial 0; OMIM:309900. DISEASE
- HPSE: symbol species_50; initial 0; Ensembl ENSG00000173083
- (Gal)1 (GlcNAc)1 (S)1: symbol species_51; initial 0; KEGG G01391
- (GlcA)2 (GlcN)1 (GlcNAc)1 (LIdoA)1 (S)3: symbol species_52; initial 0; KEGG G13035
- GlcNAc: symbol species_53; initial 0
- HEXA: symbol species_54; initial 0; Ensembl ENSG00000213614
- HPSE2: symbol species_55; initial 0; Ensembl ENSG00000172987
- Chondroitin sulfate biosynthesis: symbol species_56; initial 0
- (GlcA)2 (GlcNAc)1 (S)2: symbol species_57; initial 0; KEGG G13039
- HEXA: symbol species_58; initial 0; Ensembl ENSG00000213614
- HEXB: symbol species_59; initial 0; Ensembl ENSG00000049860
- (Gal)2 (GlcNAc)2 (S)3: symbol species_60; initial 0; KEGG G01945
- GalNAc: symbol species_61; initial 0
- OMIM:230500
Gm1-Gangliosidosis, Type I
OMIM:253010
Mucopolysaccharidosis, Type IVB: symbol species_62; initial 0
- HEXA: symbol species_63; initial 0; Ensembl ENSG00000213614
- (GlcA)1 (GlcNAc)1 (S)1: symbol species_64; initial 0; KEGG G09660
- (GlcA)2 (GlcNAc)2 (S)2: symbol species_65; initial 0; KEGG G13038
- (GalNAc)2 (GlcA)1 (S)1: symbol species_66; initial 0; KEGG G13043
- GalbetaGlcNAcbeta: symbol species_67; initial 0
- GlcAalpha: symbol species_68; initial 0
- db49d: symbol species_69; initial 0
- (GalNAc)2 (GlcA)1 (LIdoA)1 (S)3: symbol species_70; initial 0; KEGG G13041
- HGSNAT: symbol species_71; initial 0; Ensembl ENSG00000165102
- c8d0f: symbol species_72; initial 0
- HEXB: symbol species_73; initial 0; Ensembl ENSG00000049860
- GalNAcbeta: symbol species_74; initial 0
- f50ef: symbol species_75; initial 0
- HYAL4: symbol species_76; initial 0; Ensembl ENSG00000106302
- HYAL2: symbol species_77; initial 0; Ensembl ENSG00000068001
- Keratan sulfate: symbol species_78; initial 0; CHEBI:18331
- (GlcA)1 (GlcNAc)1: symbol species_79; initial 0; KEGG G10008
- HPSE: symbol species_80; initial 0; Ensembl ENSG00000173083
- HEXB: symbol species_81; initial 0; Ensembl ENSG00000049860
- (GlcA)2 (GlcNAc)2: symbol species_82; initial 0; KEGG G00526
- Chondroitin sulfate: symbol species_83; initial 0; CHEBI:37397
- (GlcA)2 (GlcN)1 (GlcNAc)1 (LIdoA)1 (S)4: symbol species_84; initial 0; KEGG G13034
- e3d90: symbol species_85; initial 0
- (GalNAc)1 (GlcA)1 (S)1: symbol species_86; initial 0; KEGG G00872

Reactions
1. id3085410e (biochemical reaction): Dermatan sulfate => (GalNAc)2 (GlcA)1 (LIdoA)1 (S)3
2. id9c92d9c: IdoAbeta <=> S
   modifier: IDS
3. e498b (catalysis): ARSB => OMIM:253200
Mucopolysaccharidosis, Type VI
4. idb59e1f10 (catalysis): Heparan sulfate biosynthesis => Heparan sulfate
5. id13831c71 (catalysis): Chondroitin sulfate biosynthesis => Dermatan sulfate
6. id8bf27d41 (biochemical reaction): (GlcA)2 (GlcNAc)2 => (GlcA)1 (GlcNAc)2
   catalyst: GUSB
7. c4b3f (catalysis): IDS => OMIM:309900
Mucopolysaccharidosis, Type II
8. a4ee3 (catalysis): NAGLU => OMIM:252920
Mucopolysaccharidosis, Type IIIB
9. e5549 (catalysis): GALNS => OMIM:253000
Mucopolysaccharidosis, Type IVA
10. a73dd (catalysis): ARSB => OMIM:253200
Mucopolysaccharidosis, Type VI
11. eb451 (catalysis): Chondroitin sulfate biosynthesis => Chondroitin sulfate
12. id21a64286 (biochemical reaction): (GlcA)1 (GlcNAc)2 => (GlcA)1 (GlcNAc)1 (species_79)
   catalyst: GeneProduct
13. idf044dee1 (biochemical reaction): (GlcA)2 (GlcN)1 (GlcNAc)1 (LIdoA)1 (S)3 => (GlcA)2 (GlcN)1 (GlcNAc)1 (S)3
   catalyst: IDUA
14. e0b7b (catalysis): GNS => OMIM:252940
Mucopolysaccharidosis, Type IIID
15. cb63d (catalysis): SGSH => OMIM:252900
Mucopolysaccharidosis, Type IIIA
16. id7ace4d3f (biochemical reaction): (Gal)1 (GlcNAc)2 (S)2 => (Gal)1 (GlcNAc)2 (S)1
   catalyst: GNS
17. id2a6f471f: IdoAbeta <=> GlcNalpha
   modifier: IDUA
18. d64d3: GlcNAcbeta <=> GlcAbeta
   modifier: GeneProduct
19. id227c03b: S <=> Galbeta
   complete inhibitor: GALNS
20. e33d2 (catalysis): IDUA => OMIM:607014
Hurler Syndrome
21. cadda (catalysis): GNS => OMIM:252940
Mucopolysaccharidosis, Type IIID
22. dbd42 (catalysis): GUSB => OMIM:253220
Mucopolysaccharidosis, Type VII
23. bc201 (catalysis): OMIM:253220
Mucopolysaccharidosis, Type VII => GUSB
24. id87df1a52 (biochemical reaction): (GlcA)2 (GlcN)1 (GlcNAc)1 (LIdoA)1 (S)4 => (GlcA)2 (GlcN)1 (GlcNAc)1 (LIdoA)1 (S)3
   catalyst: IDS
25. b6e8e (catalysis): IDS => OMIM:309900
Mucopolysaccharidosis, Type II
26. idaf57f8e: GlcNAcalpha <=> S
   complete inhibitor: GNS
27. id4cda744a (biochemical reaction): (GalNAc)2 (GlcA)1 (S)1 => (GalNAc)1 (GlcA)1 (S)1
   catalyst: HYAL4 (species_21)
28. idc7da463c (biochemical reaction): hyaluronan => (GlcA)2 (GlcNAc)2
   catalyst: e3d90
29. id217a55aa: GlcNAcbeta <=> S
   modifier: ARSB
30. id20c8db1d: GalNAcbeta <=> S
   modifier: ARSB
31. idd0980eda: S <=> GlcNalpha
   modifier: SGSH
32. id53c2342f (biochemical reaction): (Gal)1 (GlcNAc)2 (S)1 => (Gal)1 (GlcNAc)1 (S)1
   catalyst: cda58
33. id76db6a84: GlcNAcbeta <=> GlcAbeta
   modifier: HYAL4 (species_21)
34. id16988fa7: GalbetaGlcNAcbeta <=> S
   complete inhibitor: GNS
35. ff2b3 (catalysis): GUSB => OMIM:253220
Mucopolysaccharidosis, Type VII
36. idb9b57e34: Galbeta <=> GlcNAcalpha
   complete inhibitor: GLB1
37. id26e177f0 (biochemical reaction): (Gal)2 (GlcNAc)2 (S)2 => (Gal)1 (GlcNAc)2 (S)2
   catalyst: GLB1
38. d3801 (catalysis): IDS => OMIM:309900
Mucopolysaccharidosis, Type II
39. idef813c68: S <=> GlcNalpha
   modifier: SGSH
40. da6aa (catalysis): GUSB => OMIM:253220
Mucopolysaccharidosis, Type VII
41. id8e3b367b (biochemical reaction): Heparan sulfate => (GlcA)2 (GlcN)1 (GlcNAc)1 (LIdoA)1 (S)4
   catalyst: f50ef
42. idd965a229: GlcAbeta <=> GalNAc
   modifier: GUSB
43. id11a50d63 (biochemical reaction): (GlcA)2 (GlcNAc)2 (S)2 => (GlcA)2 (GlcNAc)1 (S)2
   catalyst: NAGLU
44. e26df (catalysis): IDUA => OMIM:607014
Hurler Syndrome
45. idc00af1d1: S <=> GlcAbeta
46. aad73 (catalysis): GLB1 => OMIM:230500
Gm1-Gangliosidosis, Type I
OMIM:253010
Mucopolysaccharidosis, Type IVB (species_11)
47. idbdf3da71 (biochemical reaction): (GalNAc)2 (GlcA)1 (LIdoA)1 (S)2 => (GalNAc)2 (GlcA)1 (S)2
   catalyst: IDUA
48. idf09c926a (catalysis): Keratan sulfate biosynthesis => Keratan sulfate
49. idecf079ef (biochemical reaction): Keratan sulfate => (Gal)2 (GlcNAc)2 (S)3
   catalyst: GeneProduct
50. b4f3b (catalysis): OMIM:253220
Mucopolysaccharidosis, Type VII => GUSB
51. id17af408d: GalNAcbeta <=> GlcAbeta
   modifier: HYAL4 (species_21)
52. id8d472b33 (biochemical reaction): (GalNAc)2 (GlcA)1 (LIdoA)1 (S)3 => (GalNAc)2 (GlcA)1 (LIdoA)1 (S)2
   catalyst: IDS
53. idbb44a8c: S <=> IdoAbeta
   complete inhibitor: IDS
54. id745c6310 (biochemical reaction): (GlcA)1 (GlcNAc)1 (S)1 => (GlcA)1 (GlcNAc)1 (species_23)
   catalyst: GNS
55. idf6d329eb (biochemical reaction): (GlcA)2 (GlcNAc)1 (S)2 => (GlcA)2 (GlcNAc)1 (S)1
   catalyst: GeneProduct
56. id1b2f7122: Galbeta <=> GalbetaGlcNAcbeta
   complete inhibitor: GLB1
57. a0243 (catalysis): GNS => OMIM:252940
Mucopolysaccharidosis, Type IIID
58. id22424eca: GlcAbeta <=> GlcNAc
   modifier: GUSB
59. idd559940d: GlcAbeta <=> GlcNAcbeta
   modifier: GUSB
60. b7008 (catalysis): GUSB => OMIM:253220
Mucopolysaccharidosis, Type VII
61. id15642e56 (biochemical reaction): (GalNAc)2 (GlcA)1 (S)2 => (GalNAc)1 (GlcA)1 (S)1
   catalyst: HYAL4 (species_21)
62. idd1ecf1c7: GlcAbeta <=> GalNAc
   modifier: GUSB
63. id53b83bdf (biochemical reaction): Chondroitin sulfate => (GalNAc)2 (GlcA)1 (S)2
64. id6b494a33 (biochemical reaction): (GalNAc)2 (GlcA)1 (S)2 => (GalNAc)2 (GlcA)1 (S)1
   catalyst: ARSB
65. id1548b2f4 (biochemical reaction): (GlcA)2 (GlcN)1 (GlcNAc)1 (S)2 => (GlcA)2 (GlcNAc)2 (S)2
   catalyst: HGSNAT
66. ide8206dcc (biochemical reaction): (Gal)1 (GlcNAc)2 (S)2 => (Gal)1 (GlcNAc)1 (S)1
   catalyst: db49d
67. de4f9 (catalysis): NAGLU => OMIM:252920
Mucopolysaccharidosis, Type IIIB
68. fc075 (catalysis): GLB1 => OMIM:253010
Mucopolysaccharidosis, Type IVB
OMIM:230500
Gm1-Gangliosidosis, Type I
69. a4b9a (catalysis): GALNS => OMIM:253000
Mucopolysaccharidosis, Type IVA
70. idea1a6e21: GlcAbeta <=> GlcNAcalpha
   modifier: GUSB
71. c4b93 (catalysis): IDS => OMIM:309900
Mucopolysaccharidosis, Type II
72. idb574f8fe: GalNAc <=> S
   modifier: GALNS
73. fbc2a (catalysis): IDUA => OMIM:607014
Hurler Syndrome
74. idc6b74a14: IdoAbeta <=> GalNAcbeta
   modifier: IDUA
75. id48c3f01d (biochemical reaction): (GlcA)2 (GlcN)1 (GlcNAc)1 (S)3 => (GlcA)2 (GlcN)1 (GlcNAc)1 (S)2
   catalyst: SGSH
76. f8be5 (catalysis): GNS => OMIM:252940
Mucopolysaccharidosis, Type IIID
77. e563b (catalysis): ARSB => OMIM:253200
Mucopolysaccharidosis, Type VI
78. ba264 (catalysis): IDUA => OMIM:607014
Hurler Syndrome
79. idfbc0ad6a (biochemical reaction): (GlcA)2 (GlcNAc)1 (S)1 => (GlcA)1 (GlcNAc)1 (S)1
   catalyst: GUSB
80. id60f0688f (catalysis): GUSB => OMIM:253220
Mucopolysaccharidosis, Type VII
81. ide18b0753: GalbetaGlcNAcbeta <=> Galbeta
   complete inhibitor: cf3b7
82. f0e67 (catalysis): NAGLU => OMIM:252920
Mucopolysaccharidosis, Type IIIB
83. ide97d7ccf: S <=> GlcNAcalpha
   modifier: GNS
84. acdae (catalysis): SGSH => OMIM:252900
Mucopolysaccharidosis, Type IIIA
85. e51ff (catalysis): GALNS => OMIM:253000
Mucopolysaccharidosis, Type IVA
86. idf8e55dc3 (biochemical reaction): (Gal)2 (GlcNAc)2 (S)3 => (Gal)2 (GlcNAc)2 (S)2
   catalyst: GALNS
87. d6637 (catalysis): GNS => OMIM:252940
Mucopolysaccharidosis, Type IIID
88. ec315 (catalysis): GLB1 => OMIM:230500
Gm1-Gangliosidosis, Type I
OMIM:253010
Mucopolysaccharidosis, Type IVB (species_62)
89. id599e87c2: GlcNAcalpha <=> GlcAalpha
   modifier: NAGLU
90. idb007170: GlcNalpha <=> GlcAbeta
   modifier: NAGLU